Automatic matches of the figure's words to Homo sapiens gene names (unchecked): PRKCZ, PRKCE, PRKCB, NTRK2, PRKCQ, PRKCG, PRKCA, PRKCD, PRKCI, PRKCH, PRKD3

Caption: Retrograde communication from myocytes to axon terminals through BDNF/TrkB signaling. (A) Graphical representation of BDNF signaling outcomes observed under presynaptic stimulation without muscle contraction and presynaptic stimulation with muscle contraction. Presynaptic activity (1) promotes cPKC phosphorylation and (2) increases BDNF levels. BDNF acts presynaptically through (3) TrkB/PLCγ/PKC pathway to complete the activation of pPKC and thus enhance synaptic vesicle fusion and ACh release. Once PKC have executed their action, they are typically degraded thus decreasing its protein levels. (B) Graphical representation of BDNF signaling outcomes observed under presynaptic stimulation with contraction. The presence of contraction (2) further increases BDNF protein levels and (4) decreases TrkB.T1 protein levels, ultimately increasing the ratio TrkB.FL/T1. Even though this ratio still enhances (3) cPKC activity and its subsequent degradation, it promotes the increase in total PKC protein levels (5). Presumably, this might be due to an increase in PKC synthesis or alternatively, to a decrease in their activity-induced degradation. Consequently, pPKC levels are enhanced. The influence of TrkB.FL/T1 ratio over cPKC in both conditions is demonstrated by the sequestering antibody 47/TrkB. Therefore, muscle contraction could modulate BDNF/TrkB signaling to promote a retrograde regulatory feedback from the myocyte that maintains the levels of presynaptic cPKC. This may have an impact in NMJ functionality since cPKCβI activity is required for acetycholine release.
Paper: Muscle Contraction Regulates BDNF/TrkB Signaling to Modulate Synaptic Function through Presynaptic cPKCα and cPKCβI. Erica Hurtado, et al. Front Mol Neurosci. 2017;10:147. PMC5436293, Figure 7
Pathway figure: Retrograde communication from myocytes to axon terminals through BDNF/TrkB signaling
